# Mitochondrial dicarboxylate carrier (gene SLC25A10, UniProt Q9UBX3, HMDBP01598, locus 17q25.3); also called Solute carrier family 25 member 10

Organism: Homo sapiens
Type: enzyme
Location: Mitochondrion inner membrane; Multi-pass membrane protein
General function: Involved in binding
Specific function: Involved in translocation of malonate, malate and succinate in exchange for phosphate, sulfate, sulfite or thiosulfate across mitochondrial inner membrane
Domains: Mito_carr (PF00153)

## Pathways
The Oncogenic Action of Fumarate (SMP02295); The Oncogenic Action of Succinate (SMP02292)

## Associated metabolites
Succinic acid (PMID 16176879, 16027120)

## Gene Ontology
Component: organelle; membrane-bounded organelle; intracellular membrane-bounded organelle; membrane; mitochondrion; cell part
Function: binding
Process: mitochondrial transport; intracellular transport; transmembrane transport; transport; establishment of localization

## References
PMID 15489334, PMID 16303743, PMID 10585886